A compound

## Properties
Formula: C22H20NO5
Exact mass: 378.1341
Mol weight: 378.40

The compound described above: Chelilutine
KEGG compound C12229

## Cross-references
PubChem: 14374
KNApSAcK: C00024635
NIKKAJI: J11.092B
